MNXR137552: Mycolic-Acid-Condensation

Reaction: trans-cyclopropane-methoxy-meroacid-1-AMP + Carboxy hexacosanoyl-CoA + H2O = CO2 + CoA + AMP + trans-cyclopropane-methoxy-meroacid-1-mycolate
Not balanced or not checked.

The same reaction in each source database:
- ModelSEED rxn13511 (Mycolic-Acid-Condensation; MYCON4): H2O + carboxy hexacosanoyl-CoA + trans-cyclopropane-methoxy-meroacid-1-AMP = CoA + CO2 + AMP + trans-cyclopropane-methoxy-meroacid-1-mycolate
